Methylcitrate cycle

Functional roles, each with the reactions it catalyses.

Acetyl-coenzyme A synthetase (EC 6.2.1.1)
  rxn00175: ATP + CoA + Acetate <=> PPi + AMP + Acetyl-CoA
  rxn00669: ATP + CoA + Propionate <=> ADP + Phosphate + Propionyl-CoA
  rxn00675: CoA + Propionyladenylate => AMP + H+ + Propionyl-CoA
  rxn00986: PPi + Propionyladenylate => ATP + H+ + Propionate
Methylisocitrate lyase (EC 4.1.3.30)
  rxn00289: Methylisocitrate <=> Pyruvate + Succinate
2-methylcitrate synthase (EC 2.3.3.5)
  rxn00679: CoA + H+ + 2-Methylcitrate <=> H2O + Oxaloacetate + Propionyl-CoA
Propionate--CoA ligase (EC 6.2.1.17)
  rxn00669: ATP + CoA + Propionate <=> ADP + Phosphate + Propionyl-CoA
  rxn00674: ATP + CoA + Propionate <=> PPi + AMP + Propionyl-CoA
2-methylisocitrate dehydratase (EC 4.2.1.99)
  rxn00973: Citrate <=> Isocitrate
  rxn00974: Citrate <=> H2O + cis-Aconitate
  rxn01388: Isocitrate <=> H2O + cis-Aconitate
  rxn03061: Methylisocitrate <=> H2O + cis-2-Methylaconitate
Aconitate hydratase 2 (EC 4.2.1.3)
  rxn00973: Citrate <=> Isocitrate
  rxn00974: Citrate <=> H2O + cis-Aconitate
  rxn01388: Isocitrate <=> H2O + cis-Aconitate
Propionate kinase (EC 2.7.2.15)
  rxn00985: ATP + Propionate <=> ADP + Propionyl phosphate
2-methylcitrate dehydratase (EC 4.2.1.79)
  rxn03060: 2-Methylcitrate <=> H2O + cis-2-Methylaconitate
2-methylcitrate dehydratase FeS dependent (EC 4.2.1.79)
  rxn03060: 2-Methylcitrate <=> H2O + cis-2-Methylaconitate

Class: Carbohydrates > Organic acids